Polarized trafficking of Wnt proteins and receptors
The Dickkopf1‐cytoskeleton‐associated protein 4 axis creates a novel signalling pathway and may represent a molecular target for cancer therapy. Akira Kikuchi, et al. Br J Pharmacol. 2017 Dec;174(24):4651-4665. PMC5727324, F2

Polarized trafficking of Wnt proteins and receptors. Wnt3a, Wnt5a and Wnt5b are secreted basolaterally, and Wnt11 is secreted apically. Wnt1 is secreted in both ways. Wnt receptor frizzled2 is localized to the basolateral membrane, and Frizzled7 is localized to both apical and basolateral membranes. Wnt co‐receptors are localized to specific membrane domains (e.g. basolateral membrane, LRP6 and Ror2; apical membrane, Ryk). DKK1 is secreted apically. Fz, Frizzled; Ryk, receptor‐like tyrosine kinase.

Text mining of the figure suggests these Homo sapiens genes: WNT11, DKK1, WNT1, RYK, ROR2, LRP6, WNT5A, WNT3A
